MNXR187247: reaction in the MetaNetX namespace

Reaction: dTDP-beta-L-rhamnose + CPD-18669 = dTDP + H(+) + CPD-18680
Mass and charge balanced.
Compounds:
- dTDP-beta-L-rhamnose (MNXM1106112; chebi:57510), C16H24N2O15P2, charge -2, SMILES CC1=CN([C@H]2C[C@H](O)[C@@H](COP(=O)([O-])OP(=O)([O-])O[C@H]3O[C@@H](C)[C@H](O)[C@@H](O)[C@H]3O)O2)C(=O)NC1=O
- CPD-18669 (MNXM744252; seedM:cpd36539), C79H143O6*6, charge 0, SMILES [*]CCCCCCCCCCCCC[C@@H]([*])C[C@@H](C)C[C@@H](C)C[C@@H](C)C(=O)O[C@H](CCCCCCCCCCCCC[*]C1=CC=C(O)C=C1)C[C@@H](CCCC[C@H](C)[C@@H](C[*])OC)OC(=O)[C@H](C)C[C@H](C)C[C@H](C)C[C@H]([*])CCCCCCCCCCCCC[*]
- dTDP (MNXM152; chebi:58369), C10H13N2O11P2, charge -3, SMILES CC1=CN([C@H]2C[C@H](O)[C@@H](COP(=O)([O-])OP(=O)([O-])[O-])O2)C(=O)NC1=O
- H(+) (MNXM1; mnx:PROTON), H, charge 1, SMILES [H+]
- CPD-18680 (MNXM744360; seedM:cpd37133), C85H153O10*6, charge 0, SMILES [*]CCCCCCCCCCCCC[C@@H]([*])C[C@@H](C)C[C@@H](C)C[C@@H](C)C(=O)O[C@H](CCCCCCCCCCCCC[*]C1=CC=C(O[C@@H]2O[C@@H](C)[C@H](O)[C@@H](O)[C@H]2O)C=C1)C[C@@H](CCCC[C@H](C)[C@@H](C[*])OC)OC(=O)[C@H](C)C[C@H](C)C[C@H](C)C[C@H]([*])CCCCCCCCCCCCC[*]

The same reaction in each source database:
- ModelSEED rxn47063: dTDP-rhamnose + CPD-18669 = dTDP + CPD-18680
